DSG3: pathway-derived functional interactions
Reactome functional interaction network. Organism: Homo sapiens.

DSG3 is acted on by [catalysis] CASP3.
DSG3 is acted on by [expression control] TFAP2A.
DSG3 is functionally linked, without direction, to [same complex, shared input] FLG, PERP.
DSG3 is functionally linked, without direction, to [same complex] DSC1, DSC2, DSC3, DSP, JUP, PKP1, PKP2, PKP3, PKP4.